Main effects of the physical exercise on the ACE2/Ang 1-7/Mas axis
Physical exercise effects on the brain during COVID-19 pandemic: links between mental and cardiovascular health. Ricardo Augusto Leoni De Sousa, et al. Neurol Sci. 2021 Jan 25 :1-10. PMC7829117, F3

The main effects of the physical exercise on the ACE2/Ang 1-7/Mas axis. Physical exercise activates the ACE2 pathway and cleaves AngII to Ang1-7 production leading to physiological changes that are beneficial for the cardiovascular system and inhibiting the inflammatory response, and, consequently, the development of pathological molecular mechanisms

Possible Homo sapiens genes, matched automatically to the figure's text: ACE2, ANG
